Pathway figure: P38 MAPK in the circadian clock
Paper: Diverse Roles for MAPK Signaling in Circadian Clocks. Charles S. Goldsmith, et al. Adv Genet. ;84:1-39. PMC4437509, Figure 1.6
Candidate Homo sapiens genes, from OCR of the figure and alias matching: BMAL1, CLOCK, PER2, CRY1, PER1, CRY2, PER3

Caption: The role of p38 MAPK in the circadian clock. The diagram presents the most representative tissues in mammals with regard to the function of p38—either SCN, fibroblasts, or the pineal/retina. The oscillator in the center of the triangle represents the cellular oscillator in the respective tissues. The arrows that are drawn toward the oscillator represent a circadian input pathway. The lines that are drawn away from either the oscillator or p38 MAPK represent output pathways. The labels indicate the functions of pathways or perturbations on the activity of p38.
